Organism: Bacillus thuringiensis (strain Al Hakam)

Sub-pathway: L-isoleucine from 2-oxobutanoate
Step 3 of 4: Dihydroxy-acid dehydratase, gene ilvD (BALH_1628), UniProt A0RCL3, EC 4.2.1.9
  (2R)-2,3-dihydroxy-3-methylbutanoate => 3-methyl-2-oxobutanoate + H2O [RHEA:24809]
  (2R,3R)-2,3-dihydroxy-3-methylpentanoate => (S)-3-methyl-2-oxopentanoate + H2O [RHEA:27694]
  Cofactors: [2Fe-2S] cluster, Mg(2+)
  Evidence for the pathway: by sequence model

Pathway: L-isoleucine biosynthesis (amino-acid biosynthesis) in Bacillus thuringiensis (strain Al Hakam).
